Receptor: Lpr5
Organism: Mus musculus

Ligands in cell-cell communication lists:
- Wnt5a (Protein Wnt-5a): listed by Baccin 2020; Cytokine; secreted ligand; curators' verdict: correct; PMID 28143772